Compound: L-Threonylcarbamoyladenylate
KEGG compound C20641
Also called: L-Threonylcarbamoyl-AMP; TC-AMP

## Properties
- Formula: C15H21N6O11P
- Exact mass: 492.1006
- Mol weight: 492.33

## Reactions
- L-Threonine + ATP + HCO3- + H+ <=> L-Threonylcarbamoyladenylate + Diphosphate + H2O (R10463, EC 2.7.7.87)
- L-Threonylcarbamoyladenylate + tRNA adenine <=> AMP + N6-L-Threonylcarbamoyladenine in tRNA (R10648, EC 2.3.1.234)

## Cross-references
- PubChem: 172232365
- PDB-CCD: TXA[PDBj]
